Magainins antimicrobial action
Organism: Xenopus laevis
Type: Gene Ontology causal activity model
Gene products: magainins.L

Activities:
1. activity of magainins.L [PMID 35073323]
   occurs in: extraorganismal space [PMID 35073323]
   part of: killing of cells of another organism (part of innate immune response; input Mycoplasmoides pneumoniae) [PMID 35073323]